β-alanine biosynthesis I

Organisms with evidence: Zea mays, Hordeum vulgare, Setaria italica, Triticum aestivum, Zea mays
Source: PlantCyc 17.0

Steps:
1. propane-1,3-diamine + H2O + dioxygen => 3-aminopropanal + ammonium + hydrogen peroxide (EC 1.4.3.22; RXN-6381)
   enzyme: diamine oxidase [Triticum aestivum], gene not recorded; inhibited by N-ethylmaleimide (uncompetitive), 2,2'-dipyridyl, p-chloromercuriphenylsulfonate (uncompetitive), phenylhydrazine, o-phenanthroline. Note: The homodimeric diamine oxidase (DAO) purified from shoots of wheat (Triticum aestivum) seedlings oxidizes putrescine most efficiently at higher concentrations of amines (17 μM) and 1,3-diaminopropane at lower concentrations (6.5 μM). Wheat DAO has a much greater affinity for 1,3-diaminopropane (Km value of 250 μM) than putrescine (Km value of 435 μM).
2. 3-aminopropanal + NAD(P)+ + H2O => β-alanine + NAD(P)H + 2 H+ (EC 1.2.1.8; RXN-6382)
   enzyme: 3-aminopropionaldehyde dehydrogenase [Setaria italica], gene not recorded; inhibited by p-chloromercuribenzoate, N-ethylmaleimide. Note: 3-Aminopropionaldehyde dehydrogenase (3-APAD) is involved in the conversion of 3-aminopropionaldehyde (3-APA) to β-alanine. The enzyme purified from millet shoots shown a pH optimal of 9.3 for both 3-APA and 4-aminobutanal (a product of putrescine and spermidine degradation). The enzyme was however most stable between pH 5.4 and 6.0. NAD which is required for activity of 3-APAD is only extremely poorly substituted by NADP.

Identifier: PWY-3981
Pathway class: β Alanine Biosynthesis
Linked pathways: propane-1,3-diamine -> spermine and spermidine degradation II; β-alanine -> phosphopantothenate biosynthesis II
Expected taxonomic range: Viridiplantae

Summary:
General Background β-Alanine is a central component of pantothenate biosynthesis. In bacteria the synthesis of β-alanine occurs through the decarboxylation of L-aspartate (see β-alanine biosynthesis III). This route of biosynthesis however appears to be unique to prokaryotes and absent in eukaryotes. In several plants species as well as yeast β-alanine was shown to be derived from the degradation of polyamines such as spermine and spermidine. Radiotracer experiments in Zea mays showed that maize shoots can convert spermidine and spermine to β-alanine and its biosynthesis intermediate 1,3-diaminopropane. Similarly fruit pericarp discs of tomato (Lycopersicon esculentum) were shown to catabolize radiolabeled spermidine to putrescine and β-alanine.
